Pathway figure: Female reproductive tract-organ axes
Paper: Female reproductive tract-organ axes. Kazuhide Takada, et al. Front Immunol. 2023;14:1110001. PMC9927230, F2

Caption: Proposed mechanisms of vaginal microbiota shaping via the vagina-gut axis. Many factors, such as age, ethnicity, menstrual cycle, lifestyle, immune system, infection, and probiotics, are known to affect the composition of the vaginal microbiota. However, why the human vaginal microbiota is often dominated by a single or a few strains of Lactobacillus is still unknown. Tolerance and promotion of Lactobacillus dominance in the vagina might be regulated via the vagina-gut axis. Immunization with Lactobacillus might occur both in the vagina and the gut. The collection of microorganisms that can metabolize estrogens (coined the estrobolome) can deconjugate hepatically conjugated estrogens in the gastrointestinal tract. Deconjugated estrogen is then reabsorbed to the systemic circulation. Circulating estrogen will affect the distal epithelia of the vagina, resulting in glycogen and mucus production. Then, increased glycogen supports Lactobacillus dominance in the vagina because glycogen can serve as an energy source for lactobacilli. AMPs: antimicrobial peptides and proteins. The established pathways are represented by solid lines. The proposed mechanisms are represented by dotted lines. The estrobolome-driven pathway is represented by green lines.
